# Grin2b (glutamate ionotropic receptor NMDA type subunit 2B)

Organism: Rattus norvegicus
Source: PhosphoSitePlus regulatory sites

Modified sites with a known effect (4):
- S1166 phosphorylation: SDDFKRDsVSGGGPC | domain NMDAR2_C | function: activity, induced; receptor desensitization, inhibited; receptor inactivation, inhibited | note: NMDAR potentiation and Ca2+ signaling in spines; enhanced receptor gating | PMID 24431445; 24847051
- S1303 phosphorylation: NKLRRQHsYDTFVDL | domain NMDAR2_C | function: molecular association, regulation; intracellular localization; phosphorylation | process: signaling pathway regulation | protein binding: CAMK2A (disrupted) | note: pathway regulating Rd-induced protection from extrasynaptic NMDAR-triggered neuronal injury; reduced membrane expression CaMKII, reduced phosphorylation of GluR1 | PMID 10764765; 29422059; 32415270
- Y1472 phosphorylation: GSSNGHVyEKLSSIE | domain NMDAR2_C | function: molecular association, regulation; receptor recycling, induced | process: neural plasticity; endocytosis, induced; apoptosis, induced | protein binding: PSD-95 (induced) | PMID 16887807; 22819974; 23376245; 24769228; 25463524; 33558223
- S1480 phosphorylation: EKLSSIEsDV_____ | domain NMDAR2_C | function: molecular association, regulation; receptor internalization, altered | process: cell growth, induced; apoptosis, inhibited | protein binding: DLG3 (disrupted); PSD-95 (disrupted) | PMID 15537897; 35928572

Protein type: Channel, calcium; Channel, ligand-gated; Membrane protein, integral; Membrane protein, multi-pass
UniProt: Q00960
